Ethylendiamine dihydroiodide
KEGG compound C18382
Also called: EDDI

Properties:
Formula: 2HI. C2H8N2
Exact mass: 315.8933
Mol weight: 315.92

Cross-references:
CAS: 5700-49-2
PubChem: 124489056
ChEBI: 81719
